MNXR168439: reaction in the MetaNetX namespace

Reaction: hexadecanoate + H(+) + O2 + NADPH = 14-hydroxyhexadecanoate + NADP(+) + H2O
Mass and charge balanced.
Compounds:
- hexadecanoate (MNXM108; chebi:7896), C16H31O2, charge -1, SMILES CCCCCCCCCCCCCCCC(=O)[O-]
- H(+) (MNXM1; mnx:PROTON), H, charge 1, SMILES [H+]
- O2 (MNXM735438; chebi:15379), O2, charge 0, SMILES O=O
- NADPH (MNXM738702; chebi:57783), C21H26N7O17P3, charge -4, SMILES NC(=O)C1=CN([C@@H]2O[C@H](COP(=O)([O-])OP(=O)([O-])OC[C@H]3O[C@@H](N4C=NC5=C4N=CN=C5N)[C@H](OP(=O)([O-])[O-])[C@@H]3O)[C@@H](O)[C@H]2O)C=CC1
- 14-hydroxyhexadecanoate (MNXM33369; chebi:83938), C16H31O3, charge -1, SMILES CCC(O)CCCCCCCCCCCCC(=O)[O-]
- NADP(+) (MNXM5; chebi:58349), C21H25N7O17P3, charge -3, SMILES NC(=O)C1=CC=C[N+]([C@@H]2O[C@H](COP(=O)([O-])OP(=O)([O-])OC[C@H]3O[C@@H](N4C=NC5=C4N=CN=C5N)[C@H](OP(=O)([O-])[O-])[C@@H]3O)[C@@H](O)[C@H]2O)=C1
- H2O (WATER; mnx:WATER), H2O, charge 0, SMILES [H]O[H]

The same reaction in each source database:
- Rhea 43976: hexadecanoate + NADPH + O2 + H(+) = 14-hydroxyhexadecanoate + NADP(+) + H2O
